# Two-component system (ec02020)

Organism: Escherichia coli K-12 MG1655
Source: ECMDB

## Proteins
2-(5''-triphosphoribosyl)-3'-dephosphocoenzyme-A synthase (citG, b0613, P77231); Acetoacetate metabolism regulatory protein AtoC (atoC, b2220, Q06065); Aerobic C4-dicarboxylate transport protein (dctA, b3528, P0A830); Aerobic respiration control protein ArcA (arcA, b4401, P0A9Q1); Aerobic respiration control sensor protein ArcB (arcB, b3210, P0AEC3); Aerotaxis receptor (aer, b3072, P50466); Anaerobic C4-dicarboxylate transporter dcuB (dcuB, b4123, P0ABN9); Apo-citrate lyase phosphoribosyl-dephospho-CoA transferase (citX, b0614, P0A6G5); Carbon storage regulator (csrA, b2696, P69913); Cation efflux system protein cusA (cusA, b0575, P38054); Cation efflux system protein cusB (cusB, b0574, P77239); Cation efflux system protein cusC (cusC, b0572, P77211); Cation efflux system protein cusF (cusF, b0573, P77214); Chaperone protein TorD (torD, b0998, P36662); Chemotaxis protein CheA (cheA, b1888, P07363); Chemotaxis protein CheW (cheW, b1887, P0A964); Chemotaxis protein CheY (cheY, b1882, P0AE67); Chemotaxis protein methyltransferase (cheR, b1884, P07364); Chemotaxis response regulator protein-glutamate methylesterase (cheB, b1883, P07330); Chromosomal replication initiator protein DnaA (dnaA, b3702, P03004); Citrate carrier (citT, b0612, P0AE74); Citrate lyase acyl carrier protein (citD, b0617, P69330); Citrate lyase alpha chain (citF, b0615, P75726); Citrate lyase subunit beta (citE, b0616, P0A9I1); Cytochrome c-type protein torC (torC, b0996, P33226); Fimbriae Z protein (fimZ, b0535, P0AEL8); Flagellar transcriptional regulator FlhC (flhC, b1891, P0ABY7); Flagellar transcriptional regulator FlhD (flhD, b1892, P0A8S9); Flagellin (fliC, b1923, P04949); Formate dehydrogenase, nitrate-inducible, cytochrome b556(fdn) subunit (fdnI, b1476, P0AEK7); Formate dehydrogenase, nitrate-inducible, iron-sulfur subunit (fdnH, b1475, P0AAJ3); Formate dehydrogenase, nitrate-inducible, major subunit (fdnG, b1474, P24183); HTH-type transcriptional regulator AppY (appY, b0564, P05052); Hexose phosphate transport protein (uhpT, b3666, P0AGC0); KDP operon transcriptional regulatory protein KdpE (kdpE, b0694, P21866); Methyl-accepting chemotaxis protein I (tsr, b4355, P02942); Methyl-accepting chemotaxis protein II (tar, b1886, P07017); Methyl-accepting chemotaxis protein III (trg, b1421, P05704); Methyl-accepting chemotaxis protein IV (tap, b1885, P07018); Motility protein A (motA, b1890, P09348); Multidrug resistance protein mdtA (mdtA, b2074, P76397); Multidrug resistance protein mdtB (mdtB, b2075, P76398); Multidrug resistance protein mdtC (mdtC, b2076, P76399); Nitrate/nitrite response regulator protein NarL (narL, b1221, P0AF28); Nitrate/nitrite response regulator protein NarP (narP, b2193, P31802); Nitrate/nitrite sensor protein narQ (narQ, b2469, P27896); Nitrate/nitrite sensor protein narX (narX, b1222, P0AFA2); Nitrogen regulation protein NR(I) (glnG, b3868, P0AFB8); Nitrogen regulation protein NR(II) (glnL, b3869, P0AFB5); Nitrogen regulatory protein P-II 1 (glnB, b2553, P0A9Z1); Osmolarity sensor protein envZ (envZ, b3404, P0AEJ4); Outer membrane lipoprotein RcsF (rcsF, b0196, P69411); Phosphate regulon sensor protein phoR (phoR, b0400, P08400); Phosphate regulon transcriptional regulatory protein PhoB (phoB, b0399, P0AFJ5); Positive transcription regulator EvgA (evgA, b2369, P0ACZ4); Potassium-transporting ATPase A chain (kdpA, b0698, P03959); Potassium-transporting ATPase B chain (kdpB, b0697, P03960); Potassium-transporting ATPase C chain (kdpC, b0696, P03961); Probable aminoglycoside efflux pump (acrD, b2470, P24177); Probable multidrug resistance protein EmrK (emrK, b2368, P52599); Probable multidrug resistance protein EmrY (emrY, b2367, P52600); Protein kdpF (kdpF, b4513, P36937); Putative multidrug resistance protein MdtD (mdtD, b2077, P36554); Putative sensor-like histidine kinase yfhK (yfhK, b2556, P52101); RNA polymerase sigma factor FliA (fliA, b1922, P0AEM6); RNA polymerase sigma-54 factor (rpoN, b3202, P24255); Regulatory protein SdiA (sdiA, b1916, P07026); Regulatory protein UhpC (uhpC, b3667, P09836); Response regulator UvrY (uvrY, b1914, P0AED5); Sensor histidine kinase DpiB (dpiB, b0619, P77510); Sensor kinase cusS (cusS, b0570, P77485); Sensor protein creC (creC, b4399, P08401); Sensor protein dcuS (dcuS, b4125, P0AEC8); Sensor protein evgS (evgS, b2370, P30855); Sensor protein kdpD (kdpD, b0695, P21865); Sensor protein qseC (qseC, b3026, P40719); Sensor protein rstB (rstB, b1609, P18392); Sensor protein torS (torS, b0993, P39453); Sensor protein uhpB (uhpB, b3668, P09835); Sensor protein zraS (zraS, b4003, P14377); Sensor-like histidine kinase RcsD (rcsD, b2216, P39838); Short-chain fatty acids transporter (atoE, b2223, P76460); Signal transduction histidine-protein kinase AtoS (atoS, b2219, Q06067); Signal transduction histidine-protein kinase BaeS (baeS, b2078, P30847); Signal transduction histidine-protein kinase BarA (barA, b2786, P0AEC5); TorCAD operon transcriptional regulatory protein TorR (torR, b0995, P38684); Transcriptional regulatory protein BaeR (baeR, b2079, P69228); Transcriptional regulatory protein CreB (creB, b4398, P08368); Transcriptional regulatory protein CusR (cusR, b0571, P0ACZ8); Transcriptional regulatory protein DcuR (dcuR, b4124, P0AD01); Transcriptional regulatory protein DpiA (dpiA, b0620, P0AEF4); Transcriptional regulatory protein GlrR (glrR, b2554, P0AFU4); Transcriptional regulatory protein OmpR (ompR, b3405, P0AA16); Transcriptional regulatory protein QseB (qseB, b3025, P52076); Transcriptional regulatory protein RcsA (rcsA, b1951, P0DMC9); Transcriptional regulatory protein RcsB (rcsB, b2217, P0DMC7); Transcriptional regulatory protein RstA (rstA, b1608, P52108); Transcriptional regulatory protein UhpA (uhpA, b3669, P0AGA6); Transcriptional regulatory protein ZraR (zraR, b4004, P14375); Trimethylamine-N-oxide reductase 1 (torA, b0997, P33225); Zinc resistance-associated protein (zraP, b4002, P0AAA9); [Citrate [pro-3S]-lyase] ligase (citC, b0618, P77390); [Protein-PII] uridylyltransferase (glnD, b0167, P27249); cAMP-activated global transcriptional regulator CRP (crp, b3357, P0ACJ8)

## Metabolites
(3S)-Citryl-CoA; 2'-(5-Triphosphoribosyl)-3'-dephospho-CoA; ADP; Acetic acid; Acetoacetic acid; Acetyl-CoA; Adenine; Adenosine monophosphate; Adenosine triphosphate; Carbon dioxide; Citric acid; Copper; D-Glucose; Dephospho-CoA; Formic acid; Fumaric acid; Hydroquinone; Iron; L-Aspartic acid; L-Glutamine; L-Malic acid; Magnesium; Manganese; Methanol; NAD; NADH; Nitrate; Nitrite; Nitrogen; Oxalacetic acid; Oxygen; Phosphate; Potassium; Pyrophosphate; Quinone; S-Adenosylhomocysteine; S-Adenosylmethionine; Succinic acid; Trimethylamine N-Oxide; Uridine triphosphate; Water; Zinc

## Reactions of these enzymes among the pathway's metabolites
1. (3S)-Citryl-CoA => Acetyl-CoA + Oxalacetic acid (PMID 22102590); enzyme: Citrate lyase subunit beta (citE)